Relations of Homo sapiens CYP2J2 in KEGG, through Pathway Commons
Pathway Commons derived these pairs by rule from the database's reactions. Any PMIDs belong to those reactions, and may not test the pair.

CYP2J2 catalyses a step that follows the step catalysed by ACOT4.